SYNRG (synergin, gamma)
Signalling relations curated in SPIKE. Organism: Homo sapiens.

Interacts with: GGA1 [PMID 10747088]; SCAMP1 (IP) [PMID 16713569]; AP1G2 (IP) [PMID 16713569]; GGA2 [PMID 10747088]